TK1: innate immunity interactions
Curated in InnateDB. Organism: Homo sapiens.

APP interacts with TK1 (physical association). protein array, PMID 21832049
E2F1 interacts with TK1 (physical association; TK1 dna). chromatin immunoprecipitation assay, chondrocyte cell line, PMID 27802335